Reaction: 7,8-dihydroneopterin 2',3'-cyclic phosphate 3'-phosphodiesterase
KEGG reaction R10344

Equation
7,8-Dihydroneopterin 2',3'-cyclic phosphate + H2O <=> Dihydroneopterin phosphate

Compounds
  H2O (C00001, H2O)
  Dihydroneopterin phosphate (C05925, C9H14N5O7P)
  7,8-Dihydroneopterin 2',3'-cyclic phosphate (C20567, C9H12N5O6P)

Substrate-product pairs
  Dihydroneopterin phosphate / 7,8-Dihydroneopterin 2',3'-cyclic phosphate (RC00763)

Pathways
  Folate biosynthesis (map00790)
  Metabolic pathways (map01100)

Enzymes
  7,8-dihydroneopterin 2',3'-cyclic phosphate phosphodiesterase (EC 3.1.4.56)

Orthologs
  7,8-dihydroneopterin 2',3'-cyclic phosphate phosphodiesterase (mptB, K17487)

Cross-references
  RHEA: 35802
